Fe(III)-di(C-5-deoxy-beta-D-glucosyl)-enterobactin (cpd38454) in ModelSEED biochemistry

formula C42H41FeN3O25, charge -3; SMILES O=C1N[C@H]2COC(=O)[C@@H]3COC(=O)[C@H](COC2=O)NC(=O)c2cc([C@@H]4O[C@H](CO)[C@@H](O)[C@H](O)[C@H]4O)cc4c2[O][Fe-3]25([O]c6cccc1c6[O]2)([O]4)[O]c1cc([C@@H]2O[C@H](CO)[C@@H](O)[C@H](O)[C@H]2O)cc(c1[O]5)C(=O)N3; InChIKey GDDKOOSAVSOPQR-GYQOYKAHSA-N

Synonyms: Fe(III)-DGE; ferric DGE; iron(III)-[diglucosyl-enterobactin] complex

MetaCyc CPD-21591; ChEBI 143771

Formed in:
- Fe+3 + diglucosyl-enterobactin <=> 6 H+ + Fe(III)-di(C-5-deoxy-beta-D-glucosyl)-enterobactin (rxn58782)
Consumed in:
- H2O + Fe(III)-di(C-5-deoxy-beta-D-glucosyl)-enterobactin <=> H+ + Fe(III)-{N-(2,3-dihydroxybenzoyl)-L-seryl-[N-(C-5-[deoxy-beta-D-glucosyl]-2,3-dihydroxybenzoyl)-L-serine]2} (rxn54862)